Caption: A Production of pheromonal cis-verbenol in adult males feeding on spruce trees by the direct hydroxylation of spruce-source (−)-α-pinene catalyzed by CyP450. B Suggested pathway for cis-verbenol production via hydrolysis of alternative source verbenyl esters. The formation of verbenyl esters in pre-emerged beetles of both sexes and adult males is putatively catalyzed by FA transferases (FATs) or esterases, and the hydrolytic release of cis-verbenol in adult calling males is putatively catalyzed by lipase/esterase. C Structure of cis-verbenyl oleate
Paper: Screening of ester-forming and hydrolyzing enzymes linked to pheromone production in Ips typographus (Linnaeus, 1758). Jaroslav Strádal, et al. BMC Genomics. 2026;27(NA). PMC13134222, F1
Pathway figure: Production of pheromonal cis-verbenol in adult males feeding on spruce trees by the direct hydroxylation of spruce-source (−)-Alpha-pinene catalyzed by CyP450
